Endoplasmatic Reticulum stress
COVID-19 Disease Map. Organism: Homo sapiens.

Authors: Luis Cristobal Monraz Gomez, Inna Kuperstein, Institut Curie Barbara Brauner, Andreas Ruepp, Helmholtz Zentrum München / Institute of Experimental Genetics, Germany DESCRIPTION: This diagram depicts the activity of the Unfolded Protein Response (UPR) that leads to endoplasmic reticulum stress and further apoptosis. During the Sars-CoV-2 infection, this mechanism is activated in the infected cells of the host. Mitochondria-Assoociated Membranes (MAMs) are also featured, showing the impact on mitochondria and calcium homeostasis

Steps:
- HSPA5 gene [nucleus] => HSPA5 mRNA [nucleus] (transcription; inhibited by ACE2 [cell]; requires S [extracellular region]; PMID 22511781, 31775868, 16940539)
- ACE2 [cell] + S [extracellular region] => S:ACE2 [cell] (association; PMID 32075877, 32225175)
- S [extracellular region] + HSPA5 [extracellular region] => S:HSPA5 [extracellular region] (association; PMID 32340551, 32169481)
- ACE2 {active} [cell] + S [extracellular region] => ACE2:S (SARS) (ACE2 {active}:S) [cell] (association; inhibited by ACE2 [extracellular region]; PMID 19411314, 15983030)
- HSPA5 mRNA [nucleus] => HSPA5 {active} [endoplasmic reticulum] (requires ER stress [endoplasmic reticulum]; inhibited by ACE2 [cell]; PMID 31775868, 22511781)
- HSPA5 {active} [endoplasmic reticulum] triggers endoplasmic reticulum calcium ion homeostasis [endoplasmic reticulum] (PMID 9388233)
- HSPA5 {active} [endoplasmic reticulum] + SIGMAR1 [endoplasmic reticulum] => SIGMAR1:HSPA5 [mitochondria-associated endoplasmic reticulum membrane] (association; PMID 25704011, 30590907, 17981125)
- SIGMAR1:HSPA5 [mitochondria-associated endoplasmic reticulum membrane] => HSPA5 {active} [endoplasmic reticulum] + SIGMAR1 [mitochondria-associated endoplasmic reticulum membrane] (dissociation; requires ER stress [endoplasmic reticulum], Ca2+ ER depletion [endoplasmic reticulum]; PMID 30590907, 25704011, 17981125)
- SIGMAR1 [mitochondria-associated endoplasmic reticulum membrane] + ITPR3 [mitochondria-associated endoplasmic reticulum membrane] => SIGMAR1:ITPR3 [mitochondria-associated endoplasmic reticulum membrane] (association; requires ER stress [endoplasmic reticulum], Ca2+ ER depletion [endoplasmic reticulum]; PMID 30590907, 17981125)
- SIGMAR1 [mitochondria-associated endoplasmic reticulum membrane] inhibits ER stress [endoplasmic reticulum] (PMID 17981125)
- SIGMAR1 [mitochondria-associated endoplasmic reticulum membrane] inhibits apoptosis [endoplasmic reticulum] (PMID 17981125)
- Ca2+ [endoplasmic reticulum] => Ca2+ [mitochondrion] (transport; requires ITPR3:HSPA9:VDAC1 [mitochondria-associated endoplasmic reticulum membrane], ITPR3, SIGMAR1:ITPR3 [mitochondria-associated endoplasmic reticulum membrane]; PMID 30590907, 30590033)
- Ca2+ [mitochondrion] => Ca2+ [mitochondrial matrix] (transport; requires mt calcium uniporter complex (SMDT1:MICU2:MICU1:2xMCU:MCU) [mitochondrial matrix]; PMID 24231807)
- ER stress [endoplasmic reticulum] triggers unfolded protein response (UPR) [endoplasmic reticulum] (PMID 22511781)
- ER stress [endoplasmic reticulum] triggers apoptosis [endoplasmic reticulum] (PMID 22511781)
- ER stress [endoplasmic reticulum] activates MFN2 [endoplasmic reticulum] (PMID 22511781)
- BCAP31 [endoplasmic reticulum] => BCAP31 (p20) [endoplasmic reticulum] (inhibited by PACS2 [endoplasmic reticulum]; stimulated by apoptosis [endoplasmic reticulum]; PMID 15692567)
- BCAP31 (p20) [endoplasmic reticulum] triggers unfolded protein response (UPR) [endoplasmic reticulum] (PMID 15692567)
- MFN2 [endoplasmic reticulum] + MFN2 [mitochondrion] => MFN2 [mitochondria-associated endoplasmic reticulum membrane] (association; PMID 29491369, 19052620)
- MFN2 [endoplasmic reticulum] triggers apoptosis [endoplasmic reticulum] (PMID 19052620)
- MFN2 [endoplasmic reticulum] triggers endoplasmic reticulum calcium ion homeostasis [endoplasmic reticulum] (PMID 22511781)
- MFN2 [endoplasmic reticulum] triggers ER stress [endoplasmic reticulum] (PMID 22511781)
- MFN2 [endoplasmic reticulum] triggers unfolded protein response (UPR) [endoplasmic reticulum] (PMID 22511781)
- MFN2 [endoplasmic reticulum] triggers endoplasmic reticulum organization [endoplasmic reticulum] (PMID 19052620)
- MFN2 [endoplasmic reticulum] + MFN1 [mitochondrion] => MFN1:MFN2 [mitochondria-associated endoplasmic reticulum membrane] (association; PMID 19052620, 29491369, 30590907)
- MFN2 [mitochondria-associated endoplasmic reticulum membrane] triggers mitochondrion-endoplasmic reticulum membrane tethering [endoplasmic reticulum] (PMID 19052620, 30590907, 29491369)
- mitochondrion-endoplasmic reticulum membrane tethering [endoplasmic reticulum] inhibits autophagy [endoplasmic reticulum] (PMID 28132811)
- MFN1:MFN2 [mitochondria-associated endoplasmic reticulum membrane] triggers mitochondrion-endoplasmic reticulum membrane tethering [endoplasmic reticulum] (PMID 19052620, 30590907, 29491369)
- S:HSPA5 [extracellular region] triggers viral entry into host cell [cell] (PMID 29887526)
- ACE2 gene [nucleus] => ACE2 mRNA [nucleus] (transcription; inhibited by viral entry into host cell [cell]; PMID 14647384, 19411314)
- ACE2:S (SARS) (ACE2 {active}:S) [cell] and SARS-CoV infection [extracellular region] triggers viral entry into host cell [cell] (PMID 19411314)
- ACE2 [cell] inhibits ER stress [endoplasmic reticulum] (PMID 31775868, 30604460)
- ACE2 [cell] => ACE2 [extracellular region] + ACE2 {active} [cell] (dissociation; catalysed by ADAM17 [cell]; PMID 19411314, 32264791, 15983030)
- ACE2 [cell] inhibits pulmonary fibrosis [extracellular region] (PMID 18441099)
- ACE2 [cell] triggers viral RNA genome replication [cell] (PMID 14647384)
- ACE2 [extracellular region] inhibits viral entry into host cell [cell] (PMID 19411314)
- EIF2AK2 {active} [cell] => EIF2AK2 {active} [cell] (catalysed by presence of dsRNA [cell]; inhibited by DNAJC3 {active} [cell]; PMID 23850759, 26587781, 12601012)
- EIF2S1 [cell] => EIF2S1 {phosphorylated at Ser51} [cell] (catalysed by 2xEIF2AK3 {phosphorylated} [endoplasmic reticulum], ATP:EIF2AK4 {active} [cell], EIF2AK2 {active} [cell]; inhibited by DNAJC3 {active} [cell]; PMID 23850759, 26587781, 12667446, 12601012, 18360008)
- EIF2S1 {phosphorylated at Ser51} [cell] => EIF2S1 [cell] (catalysed by PPP1R15A {active} [cell], EIF2AK1 [cell]; PMID 23850759, 12667446, 12601012)
- EIF2S1 {phosphorylated at Ser51} [cell] + EIF2S2 [cell] + EIF2S3:GDP [cell] => EIF2-P:GDP (GDP:EIF2S2:EIF2S3:EIF2S1 {phosphorylated at Ser51}) [cell] (association; PMID 23850759, 12667446, 12601012)
- EIF2S2 [cell] + EIF2S3:GDP [cell] + EIF2S1 [cell] => EIF2:GDP (GDP:EIF2S1:EIF2S2:EIF2S3) [cell] (association; PMID 23850759, 12667446, 12601012)
- Met-tRNA [cell] + EIF2:GDP (GDP:EIF2S1:EIF2S2:EIF2S3) [cell] => EIF2:GDP:methionine tRNA (EIF2S1:EIF2S2:EIF2S3:GDP:Met-tRNA) [cell] (association; PMID 23850759, 12667446)
- EIF2:GDP:methionine tRNA (EIF2S1:EIF2S2:EIF2S3:GDP:Met-tRNA) [cell] + GTP [cell] => ternary complex (EIF2S1:EIF2S2:EIF2S3:GTP:Met-tRNA) [cell] + GDP [cell] (catalysed by EIF2B (EIF2B1:EIF2B2:EIF2B3:EIF2B4:EIF2B5) [cell]; PMID 23850759)
- ternary complex (EIF2S1:EIF2S2:EIF2S3:GTP:Met-tRNA) [cell] + GDP [cell] => EIF2:GDP:methionine tRNA (EIF2S1:EIF2S2:EIF2S3:GDP:Met-tRNA) [cell] + GTP [cell] (PMID 23850759)
- ternary complex (EIF2S1:EIF2S2:EIF2S3:GTP:Met-tRNA) [cell] triggers translation initiation [cell] (PMID 23850759)
- ATF4 gene [nucleus] => ATF4 mRNA [nucleus] (catalysed by EIF2-P:GDP (GDP:EIF2S2:EIF2S3:EIF2S1 {phosphorylated at Ser51}) [cell]; PMID 23850759, 15277680)
- ATF4 mRNA [nucleus] => ATF4 {active} [cell] (translation; PMID 23850759)
- DDIT3 gene [nucleus] => DDIT3 mRNA [nucleus] (transcription; catalysed by ATF6 [nucleus], ATF4 {active} [cell] and Persistant ER Stress [cell], XBP1 [cell]; PMID 22802018, 17991856, 26587781)
- PPP1R15A gene [nucleus] => PPP1R15A mRNA [nucleus] (transcription; catalysed by ATF4 {active} [cell], DDIT3 [cell]; PMID 23850759, 26584763)
- DDIT3 mRNA [nucleus] => DDIT3 [cell] (translation; PMID 26137585, 23850759, 17991856)
- DDIT3 [cell] => DDIT3 {phosphorylated} [cell] (catalysed by MAPK14 {phosphorylated, active} [cell]; PMID 26137585, 23850759, 23430059)
- FOS [cell] => FOS {phosphorylated, active} [cell] (catalysed by MAPK8 {phosphorylated, active} [cell], DDIT3 [cell]; PMID 23850759, 26587781)
- ERO1A gene [nucleus] => ERO1A mRNA [nucleus] (transcription; catalysed by DDIT3 [cell], ATF6 [nucleus]; PMID 23850759, 25387528)
- TRIB3 gene [nucleus] => TRIB3 mRNA [nucleus] (transcription; catalysed by DDIT3 [cell]; PMID 23430059, 18940792)
- DDIT3 {phosphorylated} [cell] triggers apoptosis [cell] (PMID 30662442, 23850759, 26587781)
- BCL2 gene [nucleus] => BCL2 mRNA [nucleus] (transcription; inhibited by DDIT3 {phosphorylated} [cell]; PMID 30662442, 23850759)
- apoptosis [cell] modulates cell survival [cell] (PMID 23850759)
- cell survival [cell] modulates apoptosis [cell] (PMID 23850759)
- ERO1A mRNA [nucleus] => ERO1A {active} [cell] (translation; PMID 23850759)
- ERO1A {active} [cell] => ERO1A {active} [endoplasmic reticulum] (transport; PMID 23850759)
- ERO1A {active} [endoplasmic reticulum] triggers hyperoxidation [endoplasmic reticulum] (PMID 25387528, 23027870)
- ITPR3 {active} [endoplasmic reticulum] => ITPR3 {active} [endoplasmic reticulum] (catalysed by TMBIM6 [endoplasmic reticulum], ERO1A {active} [endoplasmic reticulum]; PMID 23850759, 23430059)
- Ca2+ [endoplasmic reticulum] => Ca2+ [cell] (transport; catalysed by TMBIM6 [endoplasmic reticulum], RYR1 [endoplasmic reticulum], ITPR3 {active} [endoplasmic reticulum]; PMID 23850759)
- Ca2+ [cell] triggers high Ca2+ cytosolic concentration [cell] (PMID 18955970)
- CAPN1 {active} [cell] + Ca2+ [cell] => CAPN1:Ca2+ [cell] (association; catalysed by high Ca2+ cytosolic concentration [cell]; PMID 19931333)
- CASP4 {active} [cell] => CASP4 [cell] (catalysed by CAPN1:Ca2+ [cell]; PMID 18955970, 19931333, 24373849)
- CASP9 {active} [cell] => CASP9 [cell] (catalysed by CASP4 [cell]; PMID 18955970, 19931333, 24373849)
- CASP3 {active} [cell] => CASP3 [cell] (catalysed by CASP4 [cell]; PMID 18955970, 19931333, 24373849)
- CASP9 [cell] triggers apoptosis [endoplasmic reticulum] (PMID 23850759)
- CASP3 [cell] triggers apoptosis [endoplasmic reticulum] (PMID 23850759)
- TRIB3 mRNA [nucleus] => TRIB3 [cell] (translation; PMID 23430059)
- TRIB3 [cell] triggers apoptosis [cell] (PMID 23430059)
- PPP1R15A mRNA [nucleus] => PPP1R15A {active} [cell] (translation; PMID 23850759)
- PACS2 [early endosome] + ADAM17 [early endosome] => PACS2:ADAM17 [early endosome] (association; PMID 26108729)
- PACS2:ADAM17 [early endosome] => ADAM17 [cell] (transport; PMID 26108729, 32264791)
- DNAJC3 gene [nucleus] => DNAJC3 mRNA [nucleus] (transcription; catalysed by ATF6 [nucleus]; PMID 12601012, 18360008)
- DNAJC3 mRNA [nucleus] => DNAJC3 {active} [cell] (translation; PMID 12601012, 18360008)
- HYOU1 gene [nucleus] => HYOU1 mRNA [nucleus] (transcription; catalysed by ATF6 [nucleus]; PMID 18360008)
- HYOU1 mRNA [nucleus] => HYOU1 [cell] (translation; PMID 18360008)
- XBP1 gene [nucleus] => XBP1 mRNA [nucleus] (transcription; catalysed by ATF6 [nucleus], 2xERN1 {phosphorylated}:TRAF2:unfolded protein [endoplasmic reticulum], BBC3:ERN1 [endoplasmic reticulum], BCL2L11:ERN1 [endoplasmic reticulum]; PMID 26587781, 23430059)
- XBP1 mRNA [nucleus] => XBP1 [cell] (translation; PMID 23850759, 26587781, 23430059)
- XBP1 [cell] triggers UPR [cell] (PMID 23850759, 26587781, 23430059)
- XBP1 [cell] triggers ERAD [cell] (PMID 26137585, 23850759, 26587781)
- ERAD [cell] modulates accumulation of misfolded protein in ER [endoplasmic reticulum] (PMID 23850759)
- accumulation of misfolded protein in ER [endoplasmic reticulum] triggers ER Stress [endoplasmic reticulum] (PMID 23850759)
- accumulation of misfolded protein in ER [endoplasmic reticulum] triggers UPR [cell] (PMID 23850759)
- CDK5 [cell] => CDK5 [cell] (uncertain step; catalysed by ER Stress [endoplasmic reticulum]; PMID 23850759)
- ATF6 [endoplasmic reticulum] => ATF6 [Golgi apparatus] (transport; catalysed by ER Stress [endoplasmic reticulum]; inhibited by retrograde transport from ER to cytosol [endoplasmic reticulum]; PMID 17991856, 26587781, 18360008)
- ER Stress [endoplasmic reticulum] modulates Persistant ER Stress [endoplasmic reticulum] (PMID 17991856)
- MAP3K4 {active} [cell] => MAP3K4 {phosphorylated, active} [cell] (catalysed by CDK5 [cell]; PMID 23850759)
- MAPK8 [cell] => MAPK8 {phosphorylated, active} [cell] (catalysed by MAP3K4 {phosphorylated, active} [cell], MAP3K5 {phosphorylated} [cell]; PMID 23850759, 26587781, 18191217)
- BCL2L11 [cell] => BCL2L11 {phosphorylated, active} [cell] (catalysed by MAPK8 {phosphorylated, active} [cell]; PMID 23850759)
- BAX [cell] => BAX {phosphorylated, active} [cell] (catalysed by MAPK8 {phosphorylated, active} [cell], MAPK14 {phosphorylated, active} [cell]; PMID 18191217, 23430059, 29450140)
- BID [cell] => BID {phosphorylated, active} [cell] (catalysed by MAPK8 {phosphorylated, active} [cell]; PMID 23430059, 11583631)
- BCL2L11 {phosphorylated, active} [cell] => BCL2L11 [cell] (catalysed by PPP2CA {active} [cell]; PMID 23850759, 23430059)
- BCL2L11 {phosphorylated, active} [cell] triggers apoptosis [cell] (PMID 23850759, 23430059)
- BAX {phosphorylated, active} [cell] triggers release of ER Ca2+ [cell] (PMID 23850759, 23430059)
- BAX {phosphorylated, active} [cell] triggers apoptosis [cell] (PMID 23850759, 23430059)
- release of ER Ca2+ [cell] triggers high Ca2+ cytosolic concentration [cell] (PMID 23850759)
- BID {phosphorylated, active} [cell] triggers apoptosis [cell] (PMID 23430059)
- ATF6 [Golgi apparatus] => ATF6 {active} [Golgi apparatus] (catalysed by MBTPS2 [Golgi apparatus]; PMID 23850759, 17991856, 26587781, 18360008)
- ATF6 [Golgi apparatus] => ATF6 [Golgi apparatus] (catalysed by MBTPS1 [Golgi apparatus]; PMID 23850759, 17991856, 26587781, 18360008)
- ATF6 {active} [Golgi apparatus] triggers UPR [cell] (PMID 23850759, 17991856, 26587781, 18360008)
- ATF6 {active} [Golgi apparatus] => ATF6 [nucleus] (transport; PMID 23850759, 17991856, 26587781, 18360008)
- 2xERN1:unfolded protein [endoplasmic reticulum] + TRAF2 [cell] => 2xERN1 {phosphorylated}:TRAF2:unfolded protein [endoplasmic reticulum] (catalysed by BAK1:ERN1 [endoplasmic reticulum], BAX:ERN1 [endoplasmic reticulum], BAX {active} [endoplasmic reticulum], BAK1 {active} [endoplasmic reticulum]; inhibited by BCL2 {active} [endoplasmic reticulum], BCL2L1 [endoplasmic reticulum], Persistant ER Stress [endoplasmic reticulum]; PMID 30773986, 23850759, 26587781, 23430059)
- EIF2AK3 [endoplasmic reticulum] => 2xEIF2AK3 {phosphorylated} [endoplasmic reticulum] (catalysed by unfolded protein [endoplasmic reticulum], Persistant ER Stress [endoplasmic reticulum]; PMID 17991856)
- 2xCASP8 {ubiquitinated at K63}:2xFADD [cell] + SQSTM1 [autophagosome] + MAP1LC3A [autophagosome] + ATG5 [autophagosome] => CASP8:FADD:MAP1LC3A:SQSTM1:ATG5 (MAP1LC3A:ATG5:2xFADD:2xCASP8 {ubiquitinated at K63}) [autophagosome] (catalysed by TRIM13 [cell], Persistant ER Stress [endoplasmic reticulum]; PMID 17991856)
- 2xERN1 {phosphorylated}:TRAF2:unfolded protein [endoplasmic reticulum] triggers UPR [cell] (PMID 23850759)
- MAP3K5 [cell] => MAP3K5 {phosphorylated} [cell] (catalysed by TRAF2 [cell], 2xERN1 {phosphorylated}:TRAF2:unfolded protein [endoplasmic reticulum]; PMID 23850759)
- TRAF2 [cell] => TRAF2 [cell] (catalysed by 2xERN1 {phosphorylated}:TRAF2:unfolded protein [endoplasmic reticulum]; PMID 23850759)
- MAPK14 [cell] => MAPK14 {phosphorylated, active} [cell] (catalysed by MAP3K5 {phosphorylated} [cell]; PMID 23850759, 12215209)
- MAPK14 {phosphorylated, active} [cell] triggers apoptosis [cell] (PMID 23850759)
- 2xEIF2AK3 {phosphorylated} [endoplasmic reticulum] => retrograde transport from ER to cytosol [endoplasmic reticulum] (PMID 30773986, 23850759, 12847084)
- 2xEIF2AK3 {phosphorylated} [endoplasmic reticulum] triggers UPR [cell] (PMID 23850759)
- retrograde transport from ER to cytosol [endoplasmic reticulum] => protein ubiquitination and destruction [cell] (PMID 23850759)
- CASP8:FADD:MAP1LC3A:SQSTM1:ATG5 (MAP1LC3A:ATG5:2xFADD:2xCASP8 {ubiquitinated at K63}) [autophagosome] triggers apoptosis [cell] (PMID 26587781)
- ERN1 [endoplasmic reticulum] + BCL2L11 [endoplasmic reticulum] => BCL2L11:ERN1 [endoplasmic reticulum] (association; inhibited by Persistant ER Stress [cell]; PMID 23850759, 26587781, 23430059)
- ERN1 [endoplasmic reticulum] + BBC3 [endoplasmic reticulum] => BBC3:ERN1 [endoplasmic reticulum] (association; inhibited by Persistant ER Stress [cell]; PMID 17991856, 23430059)
- E [endoplasmic reticulum] triggers release of ER Ca2+ [cell] (PMID 40286431, 39726395, 39261533, 38928009)
- PACS2 [endoplasmic reticulum] triggers mitochondrion-endoplasmic reticulum membrane tethering [endoplasmic reticulum] (PMID 15692567)
- PACS2 [endoplasmic reticulum] inhibits mitochondrial fission [mitochondrion] (PMID 15692567)
- mitochondrial fission [mitochondrion] triggers mitochondria fragmentation [mitochondrion] (PMID 15692567)
- unfolded protein [endoplasmic reticulum] triggers accumulation of misfolded protein in ER [endoplasmic reticulum] (PMID 23850759)
- ERN1 [endoplasmic reticulum] + unfolded protein [endoplasmic reticulum] => 2xERN1:unfolded protein [endoplasmic reticulum] (association; PMID 30773986, 23850759, 26587781, 23430059)
- HSPA5:ATF6 [endoplasmic reticulum] => ATF6 [endoplasmic reticulum] + HSPA5 {active} [endoplasmic reticulum] (dissociation; catalysed by unfolded protein [endoplasmic reticulum]; PMID 23850759, 17090218)
- ATF6 [endoplasmic reticulum] modulates retrograde transport from ER to cytosol [endoplasmic reticulum] (PMID 17991856, 26587781, 18360008)
- VAPB [endoplasmic reticulum] inhibits Ca2+ cytosolic concentration [mitochondria-associated endoplasmic reticulum membrane] (PMID 28132811)
- VAPB [endoplasmic reticulum] inhibits autophagy [endoplasmic reticulum] (PMID 28132811)
- VAPB [endoplasmic reticulum] triggers Ca2+ mitochondrial concentration [mitochondrial matrix] (PMID 28132811)
- VAPB [endoplasmic reticulum] + RMDN3 [mitochondrion] => VAPB:RMDN3 [mitochondria-associated endoplasmic reticulum membrane] (association; PMID 28132811)
- VAPB:RMDN3 [mitochondria-associated endoplasmic reticulum membrane] triggers mitochondrion-endoplasmic reticulum membrane tethering [endoplasmic reticulum] (PMID 28132811, 30590907)
- BCAP31 [endoplasmic reticulum] + FIS1 [mitochondrion] => FIS1:BCAP31 [mitochondria-associated endoplasmic reticulum membrane] (association; PMID 21183955)
- FIS1:BCAP31 [mitochondria-associated endoplasmic reticulum membrane] triggers mitochondrion-endoplasmic reticulum membrane tethering [endoplasmic reticulum] (PMID 30590907, 29491369, 21183955)
- ITPR3 [mitochondria-associated endoplasmic reticulum membrane] inhibits autophagy [endoplasmic reticulum] (PMID 28132811)
- FIS1 [mitochondrion] triggers Ca2+ mitochondrial concentration [mitochondrial matrix] (PMID 21183955, 9606)
- FIS1 [mitochondrion] triggers mitochondrial outer membrane depolarization [mitochondrial matrix] (PMID 21183955)
- RMDN3 [mitochondrion] inhibits autophagy [endoplasmic reticulum] (PMID 28132811)
- RMDN3 [mitochondrion] inhibits Ca2+ cytosolic concentration [mitochondria-associated endoplasmic reticulum membrane] (PMID 28132811)
- RMDN3 [mitochondrion] stimulates Ca2+ mitochondrial concentration [mitochondrial matrix] (PMID 28132811)
- MCU [mitochondrial matrix] + SMDT1 [mitochondrial matrix] => MICU1:MICU2:2xMCU:SMDT1 [mitochondrial matrix] (association; PMID 24231807)
- MICU1:MICU2:2xMCU:SMDT1 [mitochondrial matrix] => mt calcium uniporter complex (SMDT1:MICU2:MICU1:2xMCU:MCU) [mitochondrial matrix] (PMID 24231807)
- mt calcium uniporter complex (SMDT1:MICU2:MICU1:2xMCU:MCU) [mitochondrial matrix] triggers mitochondrial calcium ion transmembrane transport [mitochondrial matrix] (PMID 24231807)
- MICU2 [mitochondrion] + MICU1 [mitochondrion] => MICU1:MICU2:2xMCU:SMDT1 [mitochondrial matrix] (association; PMID 24231807)

Genes: BAX, ERN1, TRAF2, SIGMAR1, ITPR3, EIF2AK3, EIF2AK4, HSPA9, VDAC1, EIF2S1, EIF2S2, EIF2S3, HSPA5, MFN2, EIF2B1, EIF2B2, EIF2B3, EIF2B4, EIF2B5, PACS2, ADAM17, BAK1, FIS1, BCAP31, VAPB, RMDN3, BCL2L11, CASP8, FADD, MAP1LC3A, ATG5, MFN1, MICU1, MICU2, MCU, SMDT1, BBC3, ATF6, CAPN1, ACE2, ERO1A, DDIT3, XBP1, DNAJC3, TRIB3, BCL2, ATF4, HYOU1, PPP1R15A, CASP9, SQSTM1, BCL2L1, PPP2CA, MAP3K4, CDK5, MAPK14, EIF2AK2, MBTPS1, MAPK8, BID, CASP4, MAP3K5, CASP3, FOS, MBTPS2, TMBIM6, TRIM13, EIF2AK1, RYR1

Small molecules and drugs: ATP, GDP, GTP, Ca2+

Outcomes and processes: release of ER Ca2+, endoplasmic reticulum organization, UPR, Ca2+ mitochondrial concentration, mitochondrial fission, autophagy, mitochondria fragmentation, mitochondrial outer membrane depolarization, accumulation of misfolded protein in ER, hyperoxidation, protein ubiquitination and destruction, unfolded protein response (UPR), retrograde transport from ER to cytosol, ER stress, mitochondrion-endoplasmic reticulum membrane tethering, Persistant ER Stress, ERAD, presence of dsRNA, mitochondrial calcium ion transmembrane transport, high Ca2+ cytosolic concentration, endoplasmic reticulum calcium ion homeostasis, Ca2+ cytosolic concentration, pulmonary fibrosis, viral entry into host cell, SARS-CoV infection, viral RNA genome replication, Ca2+ ER depletion, ER Stress, apoptosis, cell survival, translation initiation